Cysteine and methionine metabolism in Acetobacter fabarum
Subsystem of Ankrah2021 - Genome scale metabolic model of Drosophila gut microbe Acetobacter fabarum (BioModels MODEL2002040002), a genome-scale metabolic model of Acetobacter fabarum. It holds 8 reactions and 7 genes.

1. Cysteine Desulfhydrase (CYSDS), EC 4.4.1.1
   L-Cysteine + H2O => Hydrogen sulfide + Ammonium + Pyruvate  (cytoplasm)
   Genes: HK20_01440

2. AHC, EC 3.3.1.1
   S-Adenosyl-L-homocysteine + H2O <=> Adenosine + L-Homocysteine  (cytoplasm)
   Genes: HK20_10315

3. 5  methylthioadenosine phosphorylase (MTAP), EC 2.4.2.28
   5-Methylthioadenosine + Phosphate => 5-Methylthio-5-deoxy-D-ribose 1-phosphate + Adenine  (cytoplasm)
   Genes: HK20_10510

4. 5-methylthioribose-1-phosphate isomerase (MTRI), EC 5.3.1.23
   5-Methylthio-5-deoxy-D-ribose 1-phosphate => 5-Methylthio-5-deoxy-D-ribulose 1-phosphate  (cytoplasm)
   Genes: HK20_02735

5. 5-Methylthio-5-deoxy-D-ribulose 1-phosphate dehydratase (MDRPD), EC 4.2.1.109
   5-Methylthio-5-deoxy-D-ribulose 1-phosphate => H2O + 2-Hydroxy-3-keto-5-methylthiopentenyl-1-phosphate  (cytoplasm)
   Genes: HK20_10145

6. HKMPPI, EC 3.1.3.77
   2-Hydroxy-3-keto-5-methylthiopentenyl-1-phosphate (hkmpp_c) <=> 2-Hydroxy-3-keto-5-methylthiopentenyl-1-phosphate (hkmppv_c)  (cytoplasm)
   Genes: HK20_10155

7. DKMPPD3, EC 3.1.3.77
   H2O + 2-Hydroxy-3-keto-5-methylthiopentenyl-1-phosphate => 1,2-Dihydroxy-5-(methylthio)pent-1-en-3-one + Phosphate  (cytoplasm)
   Genes: HK20_10155

8. 2 3 diketo 5 methylthio 1 phosphopentane degradation reaction (DKMPPD2), EC 1.13.11.54
   1,2-Dihydroxy-5-(methylthio)pent-1-en-3-one + O2 => 4-Methylthio-2-oxobutanoate + Formate + H+  (cytoplasm)
   Genes: HK20_10150